benzene degradation IV (anaerobic) (MetaCyc pathway; reactions matched in BKMS-react)

- no enzyme assigned: benzene + H2O + oxidized electron carrier = phenol + reduced two electron carrier
   note: natural substrates, generic
   ids: MetaCyc RXN-23213
Gene names in square brackets are Swiss-Prot proteins with that EC number.